MNXR162925: Tetradecanoyl acyl carrier proteinmalonyl CoA C acyltransferase

Reaction: Trans Tetradec 2 enoyl acyl carrier protein (MNXM1091740) + NADH (MNXM10) = Tetradecanoyl acyl carrier protein (MNXM1094271) + NAD(+) (MNXM8)
Not balanced or not checked.

The same reaction in each source database:
- BiGG TDMAT6 (Tetradecanoyl acyl carrier proteinmalonyl CoA C acyltransferase): Nicotinamide adenine dinucleotide + Tetradecanoyl acyl carrier protein = H+ + Nicotinamide adenine dinucleotide - reduced + Trans Tetradec 2 enoyl acyl carrier protein
